D-glucuronate degradation III (MetaCyc pathway; reactions matched in BKMS-react)

1. beta-D-glucuronate + NAD+ = D-glucaro-1,5-lactone + NADH + H+
   enzyme: uronate dehydrogenase (EC 1.1.1.203)
   note: natural substrates
   ids: MetaCyc RXN-11407; BRENDA BR51163
2. D-glucaro-1,5-lactone + H2O = D-glucarate + H+
   enzyme:  (EC 3.1.1.M28)
   note: natural substrates
   ids: MetaCyc RXN-15921
Gene names in square brackets are Swiss-Prot proteins with that EC number.